SEED subsystem: Pyruvate metabolism I: anaplerotic reactions, PEP

This SS is a collection of enzymes contributing to PEP-pyruvate-oxaloacetate node in different microorganisms. This node is of vital importance for the distribution of the carbon flux among catabolism, anabolism, and energy supply of the cell. Its organization in different species is surprisingly diverse. This subsystem was initially encoded by master:GaryH_UCSD, whose contribution we gratefully acknowledge.